# propofol
Type: synthetic organic, approved drug

Targets:
- HCN1 [Hcn1] (channel blocker; pIC50 5.2; mouse; PMID 16033909, 17569731)
- Piezo1 [PIEZO1] (inhibitor, inhibition; human; @ 50 μM; PMID 40485107)
- Piezo2 [PIEZO2] (inhibitor, inhibition; human; @ 50 μM; PMID 40485107)
- TRPV4 [TRPV4] (inhibitor, inhibition; pIC50 4.4; human; PMID 31636563)